Thromboxane B2
Cavia, Comparative Toxicogenomics Database, MeSH D013929

Interactions in context:
- EDN1 results in increased secretion of Thromboxane B2 (PMID 7507780)

Effects on cell and tissue processes:
- [CI 949 results in decreased histamine secretion mediated by immunoglobulin] which results in decreased secretion of Thromboxane B2, in Lung (PMID 1966908)
